Causal activity model. Organism: Mus musculus.

1. activity of Leat1 [mutant phenotype: PMID 31830612]
   part of: gene expression (occurs in genital tubercle of female; input Efnb2) [PMID 31830612]

2. activity of Leat1 [mutant phenotype: PMID 31830612]
   part of: single fertilization [PMID 31830612]

Gene products: Efnb2, Leat1

Model: PMID:31830612 Leat1 mouse